splitomicin
Rattus norvegicus, Comparative Toxicogenomics Database, MeSH C444426

Splitomicin results in decreased expression of mRNA:
- Kcna5, Sirt1 (PMID 25447406)

Interactions in context:
- splitomicin inhibits the reaction [[Nitrites co-treated with Oxygen deficiency] results in increased expression of PPARGC1A mRNA] (PMID 22892143)

Effects on cell and tissue processes:
- splitomicin inhibits the reaction [[Nitrites co-treated with Oxygen deficiency] results in increased mitochondrion organization], in Aorta, Myocytes, Smooth Muscle, Cells, Cultured (PMID 22892143)
